Reaction: N-Carbamoyl-D-aspartate <-> H2O + D-Dihydroorotate (SABIO-RK)

Mus musculus: dihydroorotase (EC 3.5.2.3), Cad (B2RQC6). Source: The effects of pH and inhibitors upon the catalytic activity of the dihydroorotase of multienzymatic protein pyr1-3 from mouse Ehrlich ascites carcinoma (PMID 6102565).
  - N-Carbamoyl-D-aspartate => D-Dihydroorotate + H2O; tissue Ehrlich ascites tumor cell; cofactor Zn2+; rate law Michaelis-Menten; pH 7.33, 37 °C; Km(N-Carbamoyl-D-aspartate) 0.000204 M